Tmem18: innate immunity interactions
Curated in InnateDB. Organism: Mus musculus.

- Tmem18 interacts with Irf8 (physical association; Tmem18 dna). chromatin immunoprecipitation array, macrophage, ascites, PMID 21731497